# Abrin
KEGG compound C20068

Classification:
- Natural toxins > Phytotoxins > Others > Proteins

Cross-references:
- CAS: 1393-62-0
- PubChem: 135626534
